Reaction: Cytoplasmic O antigen group O:8 partial repeat unit (4) on undecaprenyl diphosphate carrier (MNXM1094346) + CoA (MNXM727276) = Cytoplasmic O antigen group O:8 partial repeat unit (3) on undecaprenyl diphosphate carrier (MNXM1094348) + acetyl-CoA (MNXM1104266)
Not balanced or not checked.
Compounds:
- Cytoplasmic O antigen group O:8 partial repeat unit (4) on undecaprenyl diphosphate carrier (MNXM1094346; biggM:udcdpgal_a1_3_man_a1_2_man_b1_2_acrmn)
- CoA (MNXM727276; chebi:57287), C21H32N7O16P3S, charge -4, SMILES CC(C)(COP(=O)([O-])OP(=O)([O-])OC[C@H]1O[C@@H](N2C=NC3=C2N=CN=C3N)[C@H](O)[C@@H]1OP(=O)([O-])[O-])[C@@H](O)C(=O)NCCC(=O)NCCS
- Cytoplasmic O antigen group O:8 partial repeat unit (3) on undecaprenyl diphosphate carrier (MNXM1094348; biggM:udcdpgal_a1_3_man_a1_2_man_b1_2_rmn)
- acetyl-CoA (MNXM1104266; chebi:57288), C23H34N7O17P3S, charge -4, SMILES CC(=O)SCCNC(=O)CCNC(=O)[C@H](O)C(C)(C)COP(=O)([O-])OP(=O)([O-])OC[C@H]1O[C@@H](N2C=NC3=C2N=CN=C3N)[C@H](O)[C@@H]1OP(=O)([O-])[O-]

The same reaction in each source database:
- BiGG: Coenzyme A + H+ + Cytoplasmic O antigen group O:8 partial repeat unit (4) on undecaprenyl diphosphate carrier = Acetyl-CoA + Cytoplasmic O antigen group O:8 partial repeat unit (3) on undecaprenyl diphosphate carrier

Names: Rhamnose O acetylase

Source identifiers: BiGG ACTO8
MetaNetX MNXR154408
